Organism: Pseudomonas aeruginosa PAO1
Source: PAMDB

Proteins:
Ribose-phosphate pyrophosphokinase (prs, PA4670)

Metabolites:
Hydrogen ion; AMP; ATP; 5-phospho-α-D-ribose 1-diphosphate

Pathway: PRPP biosynthesis I (PWY0-662)